Vmn1r239-ps (MGI:MGI:2148521)
GO-CAM causal activity model. Organism: Mus musculus.

Annotated activities:
- Vmn1r239-ps acts causally upstream of or within sensory perception of chemical stimulus [PMID 11116090]
- Vmn1r239-ps has signaling receptor activity [PMID 11116090]